Predicted human protein complexes, hu.MAP 2.0, confidence level 5 of 5 (1 is the highest)

Complex 04122: TSTD1, PCBD1, GCNT4, DSTN
Complex 04124: LARP4B, RACK1, WIPI1, MTDH, HELZ, PCK1, SNN
Complex 04125: TEX28;TEX28P1;TEX28P2, FBLIM1, TMCC2, TMCC1, KIF14, TMCC3, BLTP2
Complex 04126: TMEM79, GPRC5A, MPZL3, FLOT1, FLOT2, GCNT2, DSG2
Complex 04129: SLC39A8, TAOK2, GPD2
Complex 04132: MAD2L1BP, CAMK1D, CAMK1G, ZBTB44, CAMK1, QPCTL, NTF3
Complex 04134: TP53RK, LAGE3, GSPT2, TPRKB, OSGEP, HYKK, GON7
Complex 04135: PRIMPOL, ZNF169, TWNK
Complex 04138: DPAGT1, CD1E, ARMCX4
Complex 04148: C5AR2, GSTCD
Complex 04151: YWHAB, TXN2
Complex 04155: GGNBP2, FBLN1, FBLN5, SORL1, ZFP41, FBN2, LRP2, FBN1, PYGB, AGRN, LDLR
Complex 04156: ABCF1, NSUN5
Complex 04157: CYP26A1, KCNS3, KCNB2, BVES
Complex 04160: MINDY1, RNF126, UBL4A, GET4, GET1, GET3, BAG6
Complex 04161: ARPP19, DAZAP1, TTLL12, PBDC1
Complex 04162: ENTPD4, PCYOX1
Complex 04165: CHMP4B, CHMP1A, SPAST, IST1, LHX4
Complex 04177: TMEM205, ABCC5, TRDN
Complex 04181: PNMA8A, ZPLD1, RARA, RARG, RARB
Complex 04182: UBE2E1, HIP1R, HIP1, GAK
Complex 04185: TMC1, MFN1
Complex 04186: C15orf61, PCDHAC2, CERS5, VIPR2, PLIN3, VDAC1, VEZT, TSPO
Complex 04188: POGLUT1, SQSTM1, TNIP1, NAA20, CRHBP, CCNB2, CD96
Complex 04189: CAMKMT, TIMM44, COL3A1, COL1A1, COL1A2
Complex 04191: AMPH, BIN1, LSM8, BIN2
Complex 04193: FOSL2, BATF3, CREB5, BACH2, ATF2, JUND, ATF7, JUN, FOS
Complex 04196: RNF146, PARP2, CHD1L, HLTF
Complex 04198: HSD17B6, ATP2B3, ATP2B1
Complex 04200: ENTREP1, NEDD4L, NEDD4, AREL1, HECW2, WWP1, WBP1
Complex 04202: HPCAL1, CYP1A1, RECQL, EMG1
Complex 04203: SUPT6H, NAP1L1, DIRAS3, NAP1L4, NPM3, H1-6
Complex 04208: YJEFN3, ACMSD
Complex 04211: TBC1D10B, B3GALNT2, CHCHD2, C1QBP, CHST8, CZIB, RAF1, MRS2, CALU
Complex 04213: GTF2H2C;GTF2H2C_2, GTF2H4, RNF135, GTF2H5, GTF2H2, GTF2H1, GTF2H3, ERCC3, PTS, GTF2H2C
Complex 04218: FOXRED1, RTN4IP1, PPTC7
Complex 04221: INTS14, INTS12, INTS10, INTS13, INTS15, INTS2, INTS1, INTS8
Complex 04222: EEF1AKMT1, SLC39A7, EEF1A1, TTLL12, EEF1A2, VARS1, EEF1G, EEF1D, NXPH2, CARS1, PBDC1, KTN1
Complex 04223: ABCC3, ATP9A
Complex 04225: METRNL, HAPLN3, METRN, LOXL1, DEFA5, ZFPM1, DEFA6, CHAC2, GPX3, A2M, PZP